# Btg2 (BTG anti-proliferation factor 2)

Organism: Mus musculus
Source: TRRUST v2
Content: regulatory links found by sentence-based text mining and checked by hand

Activated targets (2):
- Atoh1 (atonal bHLH transcription factor 1): PMID 15056715
- Creb1 (cAMP responsive element binding protein 1): PMID 23058912
